MNXR172895: DNA topoisomerase (ATP-hydrolyzing)

Reaction: relaxed circular DNA (MNXM1100221) + dADP (MNXM735047) + phosphate (MNXM9) = negatively supercoiled circular DNA (MNXM1100222) + dATP (MNXM286)
Not balanced or not checked.
Compounds:
- relaxed circular DNA (MNXM1100221; sabiorkM:31164)
- dADP (MNXM735047; chebi:57667), C10H12N5O9P2, charge -3, SMILES NC1=NC=NC2=C1N=CN2[C@H]1C[C@H](O)[C@@H](COP(=O)([O-])OP(=O)([O-])[O-])O1
- phosphate (MNXM9; chebi:43474), HO4P, charge -2, SMILES [H]OP(=O)([O-])[O-]
- negatively supercoiled circular DNA (MNXM1100222; sabiorkM:31165)
- dATP (MNXM286; chebi:61404), C10H12N5O12P3, charge -4, SMILES NC1=NC=NC2=C1N=CN2[C@H]1C[C@H](O)[C@@H](COP(=O)([O-])OP(=O)([O-])OP(=O)([O-])[O-])O1
EC numbers: 5.6.2.2 (DNA topoisomerase (ATP-hydrolyzing))

The same reaction in each source database:
- SABIO-RK 15121: dATP + negatively supercoiled circular DNA = Phosphate + dADP + relaxed circular DNA
